# Desipramine hydrochloride (JAN/USP)
KEGG drug D00812
Also called: Norpramin (TN)

## Properties
Formula: C18H22N2. HCl
Exact mass: 302.1550
Mol weight: 302.84

## Efficacy
Antidepressant, Serotonin-noradrenaline reuptake inhibitor (SNRI)

## Diseases
Depression

## Targets
SLC6A2 (NAT1)
SLC6A4 (HTT)

## Pathways of the targets
Synaptic vesicle cycle (hsa04721)
Serotonergic synapse (hsa04726)

## Class
Neuropsychiatric agent
DG01730  Non-selective monoamine reuptake inhibitor
DG01728  Tricyclic antidepressant

## Classification
Anatomical Therapeutic Chemical (ATC) classification > N NERVOUS SYSTEM > N06 PSYCHOANALEPTICS > N06A ANTIDEPRESSANTS > N06AA Non-selective monoamine reuptake inhibitors > N06AA01 Desipramine
USP drug classification > Antidepressants > Tricyclics > Desipramine
Drug groups > Neuropsychiatric agent > DG01730  Non-selective monoamine reuptake inhibitor > DG00927  Desipramine
Drug groups > Neuropsychiatric agent > DG01728  Tricyclic antidepressant > DG00927  Desipramine
Drug classes > Neuropsychiatric agent > DG01730  Non-selective monoamine reuptake inhibitor
Target-based classification of drugs > Transporters > Solute carrier family > SLC6 > SLC6A2 (NAT1)
Target-based classification of drugs > Transporters > Solute carrier family > SLC6 > SLC6A4 (HTT)
Pharmacogenomic biomarkers [br08341.html] > Polymorphisms and mutations affecting drug response

## Comment
ATC code: N06AA01
Chemical structure group: DG00927
Product (DG00927): D00812<US>

## Cross-references
CAS: 58-28-6
PubChem: 7847877
ChEBI: 4449
LigandBox: D00812
J-GLOBAL: J231.274C
